Curated chemical-gene interactions, Comparative Toxicogenomics Database (part 15 of 18)
Organism: Homo sapiens

- the compound promotes the reaction [Copper Sulfate results in increased low-density lipoprotein particle remodeling], in Plasma (PMID 19489629)
- kaempferol affects the reaction [the compound promotes the reaction [Copper Sulfate results in increased low-density lipoprotein particle remodeling]], in Plasma (PMID 19489629)
- Luteolin affects the reaction [the compound promotes the reaction [Copper Sulfate results in increased low-density lipoprotein particle remodeling]], in Plasma (PMID 19489629)
- naringenin affects the reaction [the compound promotes the reaction [Copper Sulfate results in increased low-density lipoprotein particle remodeling]], in Plasma (PMID 19489629)
- naringin affects the reaction [the compound promotes the reaction [Copper Sulfate results in increased low-density lipoprotein particle remodeling]], in Plasma (PMID 19489629)
- Quercetin affects the reaction [the compound promotes the reaction [Copper Sulfate results in increased low-density lipoprotein particle remodeling]], in Plasma (PMID 19489629)
- Rutin affects the reaction [the compound promotes the reaction [Copper Sulfate results in increased low-density lipoprotein particle remodeling]], in Plasma (PMID 19489629)
- [Deoxyglucose results in increased abundance of the compound] which affects maintenance of protein location in plasma membrane, in Lymphocytes, Cells, Cultured, Cell Membrane (PMID 31398423)
- [[Deoxyglucose results in increased abundance of the compound] which affects maintenance of protein location in plasma membrane] which results in increased import of SLC2A1 protein, in Lymphocytes, Cells, Cultured, Cell Membrane (PMID 31398423)
- [sodium arsenite results in increased abundance of Arsenic] inhibits the reaction [[[Deoxyglucose results in increased abundance of the compound] which affects maintenance of protein location in plasma membrane] which results in increased import of SLC2A1 protein], in Lymphocytes, Cells, Cultured, Cell Membrane (PMID 31398423)
- [the compound deficiency co-treated with Diquat] results in increased malic enzyme activity, in HT29 Cells (PMID 28108222)
- the compound deficiency results in increased malic enzyme activity, in HT29 Cells (PMID 28087461)
- the compound affects MAPK cascade, in Insulin-Secreting Cells, Cells, Cultured (PMID 9873045)
- the compound results in increased MAPK cascade, in Retina, Endothelial Cells, Cells, Cultured (PMID 21373835)
- Rimonabant inhibits the reaction [the compound results in increased MAPK cascade], in Retina, Endothelial Cells, Cells, Cultured (PMID 21373835)
- ginsenoside Rg3 inhibits the reaction [[the compound affects regulation of mitochondrial membrane potential] which results in increased membrane depolarization], in Retina, Endothelial Cells, Mitochondria (PMID 39579577)
- [the compound affects regulation of mitochondrial membrane potential] which results in increased membrane depolarization, in Endothelial Progenitor Cells, Cells, Cultured, Mitochondria (PMID 37417536)
- [the compound affects regulation of mitochondrial membrane potential] which results in increased membrane depolarization, in Retina, Endothelial Cells, Mitochondria (PMID 39579577)
- the compound results in increased membrane depolarization, in Endothelial Progenitor Cells, Cells, Cultured, Mitochondria (PMID 37417536)
- polyethylene glycol loxenatide inhibits the reaction [[the compound affects regulation of mitochondrial membrane potential] which results in increased membrane depolarization], in Endothelial Progenitor Cells, Cells, Cultured, Mitochondria (PMID 37417536)
- polyethylene glycol loxenatide inhibits the reaction [the compound results in increased membrane depolarization], in Endothelial Progenitor Cells, Cells, Cultured, Mitochondria (PMID 37417536)
- [Acetaminophen co-treated with the compound deficiency co-treated with Galactose] results in decreased mitochondrial ATP synthesis coupled electron transport, in Hep G2 Cells (PMID 25746382)
- [Amiodarone co-treated with the compound deficiency co-treated with Galactose] results in decreased mitochondrial ATP synthesis coupled electron transport, in Hep G2 Cells (PMID 25746382)
- [Antimycin A co-treated with the compound deficiency co-treated with Galactose] results in decreased mitochondrial ATP synthesis coupled electron transport, in Hep G2 Cells (PMID 25746382)
- [Buspirone co-treated with the compound deficiency co-treated with Galactose] results in decreased mitochondrial ATP synthesis coupled electron transport, in Hep G2 Cells (PMID 25746382)
- [Carbonyl Cyanide m-Chlorophenyl Hydrazone co-treated with the compound deficiency co-treated with Galactose] results in decreased mitochondrial ATP synthesis coupled electron transport, in Hep G2 Cells (PMID 25746382)
- [Diclofenac co-treated with the compound deficiency co-treated with Galactose] results in decreased mitochondrial ATP synthesis coupled electron transport, in Hep G2 Cells (PMID 25746382)
- [entacapone co-treated with the compound deficiency co-treated with Galactose] results in decreased mitochondrial ATP synthesis coupled electron transport, in Hep G2 Cells (PMID 25746382)
- [[the compound deficiency co-treated with Galactose co-treated with Pyruvic Acid] results in increased mitochondrial ATP synthesis coupled electron transport] which results in increased susceptibility to Doxorubicin, in Mammary Glands, Human, Cell Line, Tumor (PMID 25997894)
- [Metformin co-treated with the compound deficiency co-treated with Galactose] results in decreased mitochondrial ATP synthesis coupled electron transport, in Hep G2 Cells (PMID 25746382)
- [nefazodone co-treated with the compound deficiency co-treated with Galactose] results in decreased mitochondrial ATP synthesis coupled electron transport, in Hep G2 Cells (PMID 25746382)
- [Pioglitazone co-treated with the compound deficiency co-treated with Galactose] results in decreased mitochondrial ATP synthesis coupled electron transport, in Hep G2 Cells (PMID 25746382)
- [Rotenone co-treated with the compound deficiency co-treated with Galactose] results in decreased mitochondrial ATP synthesis coupled electron transport, in Hep G2 Cells (PMID 25746382)
- [Tolcapone co-treated with the compound deficiency co-treated with Galactose] results in decreased mitochondrial ATP synthesis coupled electron transport, in Hep G2 Cells (PMID 25746382)
- [Troglitazone co-treated with the compound deficiency co-treated with Galactose] results in decreased mitochondrial ATP synthesis coupled electron transport, in Hep G2 Cells (PMID 25746382)
- acadesine inhibits the reaction [[[the compound co-treated with Palmitic Acid] affects regulation of mitochondrial membrane potential] which results in increased mitochondrial depolarization], in Kidney Tubules, Proximal, Cell Line, Transformed, Mitochondria (PMID 39265716)
- acadesine inhibits the reaction [[the compound co-treated with Palmitic Acid] results in increased mitochondrial depolarization], in Kidney Tubules, Proximal, Cell Line, Transformed, Mitochondria (PMID 39265716)
- dorsomorphin promotes the reaction [[[the compound co-treated with Palmitic Acid] affects regulation of mitochondrial membrane potential] which results in increased mitochondrial depolarization], in Kidney Tubules, Proximal, Cell Line, Transformed, Mitochondria (PMID 39265716)
- dorsomorphin promotes the reaction [[the compound co-treated with Palmitic Acid] results in increased mitochondrial depolarization], in Kidney Tubules, Proximal, Cell Line, Transformed, Mitochondria (PMID 39265716)
- [[the compound co-treated with Palmitic Acid] affects regulation of mitochondrial membrane potential] which results in increased mitochondrial depolarization, in Kidney Tubules, Proximal, Cell Line, Transformed, Mitochondria (PMID 39265716)
- [the compound co-treated with Palmitic Acid] results in increased mitochondrial depolarization, in Kidney Tubules, Proximal, Cell Line, Transformed, Mitochondria (PMID 39265716)
- the compound inhibits the reaction [[KCNMA1 protein binds to KCNMB1 protein] which results in increased mitochondrial depolarization], in HEK293 Cells, Mitochondria (PMID 21413024)
- NS 1619 inhibits the reaction [the compound inhibits the reaction [[KCNMA1 protein binds to KCNMB1 protein] which results in increased mitochondrial depolarization]], in HEK293 Cells, Mitochondria (PMID 21413024)
- PPARGC1A protein affects the reaction [[[the compound co-treated with Palmitic Acid] affects regulation of mitochondrial membrane potential] which results in increased mitochondrial depolarization], in Kidney Tubules, Proximal, Cell Line, Transformed, Mitochondria (PMID 39265716)
- PPARGC1A protein affects the reaction [[the compound co-treated with Palmitic Acid] results in increased mitochondrial depolarization], in Kidney Tubules, Proximal, Cell Line, Transformed, Mitochondria (PMID 39265716)
- Tamoxifen inhibits the reaction [the compound inhibits the reaction [[KCNMA1 protein binds to KCNMB1 protein] which results in increased mitochondrial depolarization]], in HEK293 Cells, Mitochondria (PMID 21413024)
- TERT protein inhibits the reaction [[[the compound co-treated with Palmitic Acid] affects regulation of mitochondrial membrane potential] which results in increased mitochondrial depolarization], in Kidney Tubules, Proximal, Cell Line, Transformed, Mitochondria (PMID 39265716)
- TERT protein inhibits the reaction [[the compound co-treated with Palmitic Acid] results in increased mitochondrial depolarization], in Kidney Tubules, Proximal, Cell Line, Transformed, Mitochondria (PMID 39265716)
- diallyl trisulfide inhibits the reaction [the compound results in increased mitochondrial fragmentation involved in apoptotic process], in Human Umbilical Vein Endothelial Cells (PMID 31115753)
- DNM1L protein inhibits the reaction [diallyl trisulfide inhibits the reaction [the compound results in increased mitochondrial fragmentation involved in apoptotic process]], in Human Umbilical Vein Endothelial Cells (PMID 31115753)
- DNM1L protein promotes the reaction [the compound results in increased mitochondrial fragmentation involved in apoptotic process], in Human Umbilical Vein Endothelial Cells (PMID 31115753)
- the compound results in increased mitochondrial fragmentation involved in apoptotic process, in Human Umbilical Vein Endothelial Cells (PMID 31115753)
- the compound affects mitotic cell cycle, in Blood Vessels, Myocytes, Smooth Muscle (PMID 33283391)
- [the compound affects mitotic cell cycle] which results in increased mitotic S phase, in Blood Vessels, Myocytes, Smooth Muscle (PMID 33283391)
- MIR217 mRNA inhibits the reaction [[the compound affects mitotic cell cycle] which results in increased mitotic S phase], in Blood Vessels, Myocytes, Smooth Muscle (PMID 33283391)
- the compound affects mitotic cell cycle process, in Mesangial Cells, Cells, Cultured (PMID 38156429)
- [the compound affects mitotic cell cycle process] which results in increased mitotic S phase, in Mesangial Cells, Cells, Cultured (PMID 38156429)
- MIR1231 inhibits the reaction [[the compound affects mitotic cell cycle process] which results in increased mitotic S phase], in Mesangial Cells, Cells, Cultured (PMID 38156429)
- Resveratrol inhibits the reaction [[the compound affects mitotic cell cycle process] which results in increased mitotic S phase], in Mesangial Cells, Cells, Cultured (PMID 38156429)
- the compound affects the reaction [Diquat affects NAD biosynthetic process], in HT29 Cells (PMID 28108222)
- the compound affects the reaction [Succinic Acid promotes the reaction [Diquat affects NAD biosynthetic process]], in HT29 Cells (PMID 28108222)
- the compound deficiency affects NAD biosynthetic process, in HT29 Cells (PMID 28087461)
- the compound results in decreased NAD biosynthetic process, in Hep G2 Cells, Intracellular Space (PMID 21031461)
- N-(oxo-5,6-dihydrophenanthridin-2-yl)-N,N-dimethylacetamide hydrochloride inhibits the reaction [the compound results in decreased NAD biosynthetic process], in Hep G2 Cells, Intracellular Space (PMID 21031461)
- PARP1 protein affects the reaction [the compound results in decreased NAD biosynthetic process], in Hep G2 Cells, Intracellular Space (PMID 21031461)
- acadesine inhibits the reaction [[the compound co-treated with Palmitic Acid] results in decreased NADH dehydrogenase (ubiquinone) activity], in Kidney Tubules, Proximal, Cell Line, Transformed, Mitochondria (PMID 39265716)
- dorsomorphin promotes the reaction [[the compound co-treated with Palmitic Acid] results in decreased NADH dehydrogenase (ubiquinone) activity], in Kidney Tubules, Proximal, Cell Line, Transformed, Mitochondria (PMID 39265716)
- [the compound co-treated with Palmitic Acid] results in decreased NADH dehydrogenase (ubiquinone) activity, in Kidney Tubules, Proximal, Cell Line, Transformed, Mitochondria (PMID 39265716)
- [the compound co-treated with Palmitic Acid] affects NAD metabolic process, in Kidney Tubules, Proximal, Cell Line, Transformed (PMID 39265716)
- [[the compound co-treated with Palmitic Acid] affects NAD metabolic process] which affects the abundance of NAD, in Kidney Tubules, Proximal, Cell Line, Transformed (PMID 39265716)
- PPARGC1A protein affects the reaction [[[the compound co-treated with Palmitic Acid] affects NAD metabolic process] which affects the abundance of NAD], in Kidney Tubules, Proximal, Cell Line, Transformed (PMID 39265716)
- TERT protein affects the reaction [[[the compound co-treated with Palmitic Acid] affects NAD metabolic process] which affects the abundance of NAD], in Kidney Tubules, Proximal, Cell Line, Transformed (PMID 39265716)
- [the compound co-treated with ICG 001] results in increased negative regulation of angiogenesis, in Human Umbilical Vein Endothelial Cells (PMID 35385194)
- the compound results in increased negative regulation of angiogenesis, in Human Umbilical Vein Endothelial Cells (PMID 35385194)
- Panax notoginseng extract inhibits the reaction [[the compound co-treated with ICG 001] results in increased negative regulation of angiogenesis], in Human Umbilical Vein Endothelial Cells (PMID 35385194)
- Panax notoginseng extract inhibits the reaction [the compound results in increased negative regulation of angiogenesis], in Human Umbilical Vein Endothelial Cells (PMID 35385194)
- the compound results in increased negative regulation of apoptotic process, in Hep G2 Cells (PMID 33838154)
- Metformin inhibits the reaction [the compound results in increased negative regulation of apoptotic process], in Hep G2 Cells (PMID 33838154)
- [Galactose co-treated with the compound deficiency] promotes the reaction [Leflunomide results in increased negative regulation of ATP biosynthetic process], in Hep G2 Cells (PMID 29427785)
- [Galactose co-treated with the compound deficiency] promotes the reaction [teriflunomide results in increased negative regulation of ATP biosynthetic process], in Hep G2 Cells (PMID 29427785)
- Catechin inhibits the reaction [the compound affects negative regulation of cAMP-dependent protein kinase activity], in Hep G2 Cells (PMID 24262486)
- the compound affects negative regulation of cAMP-dependent protein kinase activity, in Hep G2 Cells (PMID 24262486)
- Plant Extracts inhibits the reaction [the compound affects negative regulation of cAMP-dependent protein kinase activity], in Hep G2 Cells (PMID 24262486)
- the compound deficiency results in increased negative regulation of cell migration, in Gastric Mucosa, Cell Line, Tumor (PMID 35427737)
- [4-Quinolones analog co-treated with the compound deficiency] results in increased negative regulation of cell population proliferation, in Mammary Glands, Human, Cell Line, Tumor (PMID 31022492)
- albiflorin inhibits the reaction [[Palmitic Acid co-treated with the compound] results in increased negative regulation of cell population proliferation], in Kidney (PMID 37523837)
- ATF6 protein modified form promotes the reaction [[4-Quinolones analog co-treated with the compound deficiency] results in increased negative regulation of cell population proliferation], in Mammary Glands, Human, Cell Line, Tumor (PMID 31022492)
- the compound deficiency results in increased negative regulation of cell population proliferation, in Gastric Mucosa, Cell Line, Tumor (PMID 35427737)
- HSPA5 protein promotes the reaction [[4-Quinolones analog co-treated with the compound deficiency] results in increased negative regulation of cell population proliferation], in Mammary Glands, Human, Cell Line, Tumor (PMID 31022492)
- [Metformin co-treated with the compound deficiency] results in increased negative regulation of cell population proliferation, in Hep G2 Cells (PMID 33838154)
- [Palmitic Acid co-treated with the compound] results in increased negative regulation of cell population proliferation, in Kidney (PMID 37523837)
- salubrinal inhibits the reaction [[4-Quinolones analog co-treated with the compound deficiency] results in increased negative regulation of cell population proliferation], in MCF-7 Cells (PMID 31022492)
- XBP1 mRNA alternative form promotes the reaction [[4-Quinolones analog co-treated with the compound deficiency] results in increased negative regulation of cell population proliferation], in Mammary Glands, Human, Cell Line, Tumor (PMID 31022492)
- zhenwu decoction inhibits the reaction [[Palmitic Acid co-treated with the compound] results in increased negative regulation of cell population proliferation], in Kidney (PMID 37523837)
- Catechin inhibits the reaction [the compound affects negative regulation of cellular response to insulin stimulus], in Hep G2 Cells (PMID 24262486)
- the compound affects negative regulation of cellular response to insulin stimulus, in Hep G2 Cells (PMID 24262486)
- Plant Extracts inhibits the reaction [the compound affects negative regulation of cellular response to insulin stimulus], in Hep G2 Cells (PMID 24262486)
- the compound results in increased negative regulation of chromosome organization, in Human Umbilical Vein Endothelial Cells (PMID 35568294)
- Metformin inhibits the reaction [the compound results in increased negative regulation of chromosome organization], in Human Umbilical Vein Endothelial Cells (PMID 35568294)
- [TCF19 protein results in increased negative regulation of gluconeogenesis] which results in decreased chemical synthesis of the compound, in Hep G2 Cells (PMID 29042441)
- Catechin inhibits the reaction [the compound affects negative regulation of glucose import], in Hep G2 Cells (PMID 24262486)
- the compound affects negative regulation of glucose import, in Hep G2 Cells (PMID 24262486)
- the compound promotes the reaction [Cadmium results in increased negative regulation of glucose import], in Hep G2 Cells (PMID 39191366)
- [p-coumaric acid co-treated with procyanidin B1] inhibits the reaction [[INS protein results in increased negative regulation of glucose import] which results in decreased transport of the compound], in Cell Line, Tumor, Hep G2 Cells (PMID 34342938)
- p-coumaric acid inhibits the reaction [[INS protein results in increased negative regulation of glucose import] which results in decreased transport of the compound], in Cell Line, Tumor, Hep G2 Cells (PMID 34342938)
- Plant Extracts inhibits the reaction [the compound affects negative regulation of glucose import], in Hep G2 Cells (PMID 24262486)
- procyanidin B1 inhibits the reaction [[INS protein results in increased negative regulation of glucose import] which results in decreased transport of the compound], in Cell Line, Tumor, Hep G2 Cells (PMID 34342938)
- the compound results in increased negative regulation of glutathione biosynthetic process, in Eye, Retina, Endothelial Cells, Cell Line (PMID 39719253)
- Resveratrol inhibits the reaction [the compound results in increased negative regulation of glutathione biosynthetic process], in Eye, Retina, Endothelial Cells, Cell Line (PMID 39719253)
- SIRT1 protein promotes the reaction [Resveratrol inhibits the reaction [the compound results in increased negative regulation of glutathione biosynthetic process]], in Eye, Retina, Endothelial Cells, Cell Line (PMID 39719253)
- Furans analog inhibits the reaction [the compound results in increased negative regulation of glutathione peroxidase activity], in Erythrocytes (PMID 28911973)
- the compound results in increased negative regulation of glutathione peroxidase activity, in Erythrocytes (PMID 28911973)
- Catechin inhibits the reaction [the compound affects negative regulation of insulin receptor signaling pathway], in Hep G2 Cells (PMID 24262486)
- the compound affects negative regulation of insulin receptor signaling pathway, in Hep G2 Cells (PMID 24262486)
- Plant Extracts inhibits the reaction [the compound affects negative regulation of insulin receptor signaling pathway], in Hep G2 Cells (PMID 24262486)
- diallyl trisulfide inhibits the reaction [the compound results in increased negative regulation of mitochondrial membrane potential], in Human Umbilical Vein Endothelial Cells, Mitochondria (PMID 31115753)
- the compound results in increased negative regulation of mitochondrial membrane potential, in Human Umbilical Vein Endothelial Cells, Mitochondria (PMID 31115753)
- the compound results in increased negative regulation of mitochondrial membrane potential, in Cell Line, Kidney (PMID 35445903)
- MitoTEMPO inhibits the reaction [the compound results in increased negative regulation of mitochondrial membrane potential], in Human Umbilical Vein Endothelial Cells, Mitochondria (PMID 31115753)
- the compound deficiency results in increased negative regulation of mitotic cell cycle, in Gastric Mucosa, Cell Line, Tumor (PMID 35427737)
- the compound results in increased negative regulation of mitotic cell cycle, in Human Umbilical Vein Endothelial Cells (PMID 31655124)
- the compound deficiency results in increased negative regulation of oxidoreductase activity, in Gastric Mucosa, Cell Line, Tumor (PMID 35427737)
- Catechin inhibits the reaction [the compound affects negative regulation of phosphatidylinositol 3-kinase signaling], in Hep G2 Cells (PMID 24262486)
- the compound affects negative regulation of phosphatidylinositol 3-kinase signaling, in Hep G2 Cells (PMID 24262486)
- Plant Extracts inhibits the reaction [the compound affects negative regulation of phosphatidylinositol 3-kinase signaling], in Hep G2 Cells (PMID 24262486)
- Catechin inhibits the reaction [the compound affects negative regulation of protein kinase B signaling], in Hep G2 Cells (PMID 24262486)
- the compound affects negative regulation of protein kinase B signaling, in Hep G2 Cells (PMID 24262486)
- Plant Extracts inhibits the reaction [the compound affects negative regulation of protein kinase B signaling], in Hep G2 Cells (PMID 24262486)
- diallyl trisulfide inhibits the reaction [the compound results in increased negative regulation of protein serine/threonine kinase activity], in Human Umbilical Vein Endothelial Cells (PMID 31115753)
- the compound results in increased negative regulation of protein serine/threonine kinase activity, in Human Umbilical Vein Endothelial Cells (PMID 31115753)
- the compound results in increased negative regulation of protein serine/threonine kinase activity, in Hep G2 Cells (PMID 33838154)
- Furans analog inhibits the reaction [the compound results in increased negative regulation of P-type sodium:potassium-exchanging transporter activity], in Erythrocytes (PMID 28911973)
- the compound results in increased negative regulation of P-type sodium:potassium-exchanging transporter activity, in Erythrocytes (PMID 28911973)
- the compound results in increased negative regulation of reactive oxygen species biosynthetic process, in Caco-2 Cells (PMID 29854080)
- the compound results in increased negative regulation of reactive oxygen species biosynthetic process, in Hep G2 Cells (PMID 33838154)
- Metformin inhibits the reaction [the compound results in increased negative regulation of reactive oxygen species biosynthetic process], in Hep G2 Cells (PMID 33838154)
- [homoeriodictyol co-treated with the compound] affects negative regulation of serotonin secretion, in Plasma (PMID 28834253)
- diallyl trisulfide inhibits the reaction [the compound results in increased negative regulation of superoxide dismutase activity], in Human Umbilical Vein Endothelial Cells (PMID 31115753)
- Furans analog inhibits the reaction [the compound results in increased negative regulation of superoxide dismutase activity], in Erythrocytes (PMID 28911973)
- the compound results in increased negative regulation of superoxide dismutase activity, in Erythrocytes (PMID 28911973)
- the compound results in increased negative regulation of superoxide dismutase activity, in Human Umbilical Vein Endothelial Cells (PMID 31115753)
- the compound results in increased negative regulation of superoxide dismutase activity, in Mesangial Cells (PMID 36066211)
- MitoTEMPO inhibits the reaction [the compound results in increased negative regulation of superoxide dismutase activity], in Human Umbilical Vein Endothelial Cells (PMID 31115753)
- swietenine inhibits the reaction [the compound results in increased negative regulation of superoxide dismutase activity], in Mesangial Cells (PMID 36066211)
- the compound affects negative regulation of toxin transport, in Caco-2 Cells (PMID 23562926)
- the compound results in decreased nitric oxide biosynthetic process, in Human Umbilical Vein Endothelial Cells (PMID 30431688)
- salvianolic acid inhibits the reaction [the compound results in decreased nitric oxide biosynthetic process], in Human Umbilical Vein Endothelial Cells (PMID 30431688)
- [the compound co-treated with Deferoxamine] results in increased peptidase activator activity involved in apoptotic process, in Retinal Pigment Epithelium, Cell Line (PMID 33962019)
- Melatonin inhibits the reaction [[the compound co-treated with Deferoxamine] results in increased peptidase activator activity involved in apoptotic process], in Retinal Pigment Epithelium, Cell Line (PMID 33962019)
- the compound results in increased peptidyl-tyrosine modification, in Retina, Endothelial Cells (PMID 20524146)
- the compound results in increased peptidyl-tyrosine modification, in Human Umbilical Vein Endothelial Cells (PMID 15304054)
- [the compound results in increased peptidyl-tyrosine modification] which results in increased abundance of 3-nitrotyrosine, in Human Umbilical Vein Endothelial Cells (PMID 15304054)
- manganese(III)-tetrakis(4-benzoic acid)porphyrin inhibits the reaction [the compound results in increased peptidyl-tyrosine modification], in Retina, Endothelial Cells (PMID 20524146)
- N-(oxo-5,6-dihydrophenanthridin-2-yl)-N,N-dimethylacetamide hydrochloride inhibits the reaction [[the compound results in increased peptidyl-tyrosine modification] which results in increased abundance of 3-nitrotyrosine], in Human Umbilical Vein Endothelial Cells (PMID 15304054)
- Thenoyltrifluoroacetone inhibits the reaction [the compound results in increased peptidyl-tyrosine modification], in Retina, Endothelial Cells (PMID 20524146)
- Furans analog inhibits the reaction [[the compound affects response to osmotic stress] which results in decreased plasma membrane organization], in Erythrocytes (PMID 28911973)
- [the compound affects response to osmotic stress] which results in decreased plasma membrane organization, in Erythrocytes (PMID 28911973)
- [cobaltous chloride co-treated with the compound] results in increased positive regulation of angiogenesis, in Retina, Endothelial Cells, Cells, Cultured (PMID 25192544)
- the compound results in increased positive regulation of angiogenesis, in Eye, Retina, Endothelial Cells, Cell Line (PMID 39719253)
- Resveratrol inhibits the reaction [the compound results in increased positive regulation of angiogenesis], in Eye, Retina, Endothelial Cells, Cell Line (PMID 39719253)
- scutellarin inhibits the reaction [[cobaltous chloride co-treated with the compound] results in increased positive regulation of angiogenesis], in Retina, Endothelial Cells, Cells, Cultured (PMID 25192544)
- SIRT1 protein promotes the reaction [Resveratrol inhibits the reaction [the compound results in increased positive regulation of angiogenesis]], in Eye, Retina, Endothelial Cells, Cell Line (PMID 39719253)
- the compound inhibits the reaction [[KCNMA1 protein binds to KCNMB1 protein] which results in increased positive regulation of apoptotic DNA fragmentation], in HEK293 Cells (PMID 21413024)
- NS 1619 inhibits the reaction [the compound inhibits the reaction [[KCNMA1 protein binds to KCNMB1 protein] which results in increased positive regulation of apoptotic DNA fragmentation]], in HEK293 Cells (PMID 21413024)

Compound: Glucose (MeSH D005947)
